Pathway figure: GNPS‐Guided Discovery of Madurastatin Siderophores from the Termite‐Associated Actinomadura sp. RB99
Paper: GNPS‐Guided Discovery of Madurastatin Siderophores from the Termite‐Associated Actinomadura sp. RB99 . Seoung Rak Lee, et al. Chemistry. 2022 Jun 27;28(36):e202200612. PMC9325478, F5

Caption: A) Comparison of biosynthetic gene clusters based on amino acid identity (amc (amychelin), rene (madurastatins) and mad (madurastatins)). B) Proposed biosynthetic pathway for the formation of madurastatins (blue: proposed structures obtained via a functional Cyc1 domain; abbreviations: T, thiolation domain; Cyc, Heterocyclization domain; A, adenylation domain; LCL Condensation domain; DCL epimerization and condensation domain).
